MNXR146504: reaction in the MetaNetX namespace

Reaction: 3 trans,octa-cis-decaprenyl phosphate (MNXM1371455) + Tetra-arabinofuranoside (MNXM7795) = 3 Decaprenylphosphoryl-beta-D-arabinofuranose (MNXM1372588) + D-arabinose (MNXM544)
Not balanced or not checked.
Compounds:
- trans,octa-cis-decaprenyl phosphate (MNXM1371455; chebi:65079), C50H81O4P, charge -2, SMILES CC(C)=CCC/C(C)=C/CC/C(C)=C\CC/C(C)=C\CC/C(C)=C\CC/C(C)=C\CC/C(C)=C\CC/C(C)=C\CC/C(C)=C\CC/C(C)=C\COP(=O)([O-])[O-]
- Tetra-arabinofuranoside (MNXM7795; biggM:tarab__D)
- Decaprenylphosphoryl-beta-D-arabinofuranose (MNXM1372588; biggM:decda_tb)
- D-arabinose (MNXM544; chebi:46994), C5H10O5, charge 0, SMILES OC1OC[C@@H](O)[C@@H](O)[C@@H]1O

The same reaction in each source database:
- BiGG TAS: 3 (E,E,E,E,E,E,E,Z,Z) decaprenyl phosphate + Tetra-arabinofuranoside = D Arabinose C5H10O5 + 3 Decaprenylphosphoryl-beta-D-arabinofuranose
